Equation: 5,6-dihydrouridine(47) in tRNA + NADP(+) = uridine(47) in tRNA + NADPH + H(+)
Participants:
- 5,6-dihydrouridine(47) in tRNA: GENERIC:13539; reactive part 5,6-dihydrouridine 5'-phosphate residue (CHEBI:74443, position 47)
- NADP(+) [NADP(3−)]: CHEBI:58349; formula C21H25N7O17P3, charge -3; SMILES NC(=O)c1ccc[n+]([C@@H]2O[C@H](COP(=O)([O-])OP(=O)([O-])OC[C@H]3O[C@@H](n4cnc5c(N)ncnc54)[C@H](OP(=O)([O-])[O-])[C@@H]3O)[C@@H](O)[C@H]2O)c1
- uridine(47) in tRNA: GENERIC:13540; reactive part UMP residue (CHEBI:65315, position 47)
- NADPH [NADPH(4−)]: CHEBI:57783; formula C21H26N7O17P3, charge -4; SMILES NC(=O)C1=CN([C@@H]2O[C@H](COP(=O)([O-])OP(=O)([O-])OC[C@H]3O[C@@H](n4cnc5c(N)ncnc54)[C@H](OP(=O)([O-])[O-])[C@@H]3O)[C@@H](O)[C@H]2O)C=CC1
- H(+) [hydron]: CHEBI:15378; formula H, charge 1; SMILES [H+]
Reaction SMILES (left to right): *O[C@H]1[C@@H](O)[C@H](N2CCC(=O)NC2=O)O[C@@H]1COP(*)(=O)[O-].NC(=O)C1=CC=C[N+]([C@@H]2O[C@H](COP(=O)([O-])OP(=O)([O-])OC[C@H]3O[C@@H](N4C=NC5=C4N=CN=C5N)[C@H](OP(=O)([O-])[O-])[C@@H]3O)[C@@H](O)[C@H]2O)=C1>>*O[C@H]1[C@@H](O)[C@H](N2C=CC(=O)NC2=O)O[C@@H]1COP(*)(=O)[O-].NC(=O)C1=CN([C@@H]2O[C@H](COP(=O)([O-])OP(=O)([O-])OC[C@H]3O[C@@H](N4C=NC5=C4N=CN=C5N)[C@H](OP(=O)([O-])[O-])[C@@H]3O)[C@@H](O)[C@H]2O)C=CC1.[H+]
Status: approved, chemically balanced.
Specific form of: a 5,6-dihydrouridine in tRNA + NADP(+) = a uridine in tRNA + NADPH + H(+) (RHEA:23624)

Enzymes curated in Swiss-Prot (41 proteins, 41 organisms):
- Saccharomyces cerevisiae (strain ATCC 204508 / S288c) (Baker's yeast): DUS3 (Q06053; physiological direction right-to-left; experimental; PMID:12003496)
- Arabidopsis thaliana (Mouse-ear cress): At4g38890 (Q9T0J6; physiological direction right-to-left; by similarity)
- Aspergillus clavatus (strain ATCC 1007 / CBS 513.65 / DSM 816 / NCTC 3887 / NRRL 1 / QM 1276 / 107): dus3 (A1CNY3; physiological direction right-to-left; by similarity)
- Aspergillus fischeri (strain ATCC 1020 / DSM 3700 / CBS 544.65 / FGSC A1164 / JCM 1740 / NRRL 181 / WB 181) (Neosartorya fischeri): dus3 (A1D1U0; physiological direction right-to-left; by similarity)
- Aspergillus fumigatus (strain ATCC MYA-4609 / CBS 101355 / FGSC A1100 / Af293) (Neosartorya fumigata): dus3 (Q4WRX4; physiological direction right-to-left; by similarity)
- Aspergillus nidulans (strain FGSC A4 / ATCC 38163 / CBS 112.46 / NRRL 194 / M139) (Emericella nidulans): dus3 (Q5BF62; physiological direction right-to-left; by similarity)
- Aspergillus niger (strain ATCC MYA-4892 / CBS 513.88 / FGSC A1513): dus3 (A2QAU6; physiological direction right-to-left; by similarity)
- Aspergillus oryzae (strain ATCC 42149 / RIB 40) (Yellow koji mold): dus3 (Q2UL89; physiological direction right-to-left; by similarity)
- Aspergillus terreus (strain NIH 2624 / FGSC A1156): dus3 (Q0CZL3; physiological direction right-to-left; by similarity)
- Botrytis cinerea (strain B05.10) (Noble rot fungus) (Botryotinia fuckeliana): dus3 (A6RMI1; physiological direction right-to-left; by similarity)
- Candida albicans (strain SC5314 / ATCC MYA-2876) (Yeast): DUS3 (Q5ALL3; physiological direction right-to-left; by similarity)
- Candida glabrata (strain ATCC 2001 / BCRC 20586 / JCM 3761 / NBRC 0622 / NRRL Y-65 / CBS 138) (Yeast) (Nakaseomyces glabratus): DUS3 (Q6FJ14; physiological direction right-to-left; by similarity)
- Chaetomium globosum (strain ATCC 6205 / CBS 148.51 / DSM 1962 / NBRC 6347 / NRRL 1970) (Soil fungus): DUS3 (Q2HDP2; physiological direction right-to-left; by similarity)
- Coccidioides immitis (strain RS) (Valley fever fungus): DUS3 (Q1E2F4; physiological direction right-to-left; by similarity)
- Coprinopsis cinerea (strain Okayama-7 / 130 / ATCC MYA-4618 / FGSC 9003) (Inky cap fungus) (Hormographiella aspergillata): DUS3 (A8NZY7; physiological direction right-to-left; by similarity)
- Cryptococcus deneoformans (strain B-3501A) (Cryptococcus neoformans var. neoformans serotype D): DUS3 (P0CN29; physiological direction right-to-left; by similarity)
- Cryptococcus deneoformans (strain JEC21 / ATCC MYA-565) (Cryptococcus neoformans var. neoformans serotype D): DUS3 (P0CN28; physiological direction right-to-left; by similarity)
- Debaryomyces hansenii (strain ATCC 36239 / CBS 767 / BCRC 21394 / JCM 1990 / NBRC 0083 / IGC 2968) (Yeast) (Torulaspora hansenii): DUS3 (Q6BS64; physiological direction right-to-left; by similarity)
- Dictyostelium discoideum (Social amoeba): dus3l (Q54CU9; physiological direction right-to-left; by similarity)
- Eremothecium gossypii (strain ATCC 10895 / CBS 109.51 / FGSC 9923 / NRRL Y-1056) (Yeast) (Ashbya gossypii): DUS3 (Q757E3; physiological direction right-to-left; by similarity)
- Histoplasma mississippiense (Darling's disease fungus): DUS3 (A6QYC6; physiological direction right-to-left; by similarity)
- Homo sapiens (Human): DUS3L (Q96G46; physiological direction right-to-left; by similarity)
- Kluyveromyces lactis (strain ATCC 8585 / CBS 2359 / DSM 70799 / NBRC 1267 / NRRL Y-1140 / WM37) (Yeast) (Candida sphaerica): DUS3 (Q6CWM0; physiological direction right-to-left; by similarity)
- Lodderomyces elongisporus (strain ATCC 11503 / CBS 2605 / JCM 1781 / NBRC 1676 / NRRL YB-4239) (Yeast) (Saccharomyces elongisporus): DUS3 (A5DTS1; physiological direction right-to-left; by similarity)
- Malassezia globosa (strain ATCC MYA-4612 / CBS 7966) (Dandruff-associated fungus): DUS3 (A8PTG4; physiological direction right-to-left; by similarity)
- Meyerozyma guilliermondii (strain ATCC 6260 / CBS 566 / DSM 6381 / JCM 1539 / NBRC 10279 / NRRL Y-324) (Yeast) (Candida guilliermondii): DUS3 (A5DBS1; physiological direction right-to-left; by similarity)
- Mus musculus (Mouse): Dus3l (Q91XI1; physiological direction right-to-left; by similarity)
- Mycosarcoma maydis (Corn smut fungus) (Ustilago maydis): DUS3 (Q4P1U2; physiological direction right-to-left; by similarity)
- Neurospora crassa (strain ATCC 24698 / 74-OR23-1A / CBS 708.71 / DSM 1257 / FGSC 987): dus-3 (Q7SG01; physiological direction right-to-left; by similarity)
- Oryza sativa subsp. japonica (Rice): Os04g0117600 (Q7XT07; physiological direction right-to-left; by similarity)
- Parastagonospora nodorum (strain SN15 / ATCC MYA-4574 / FGSC 10173) (Glume blotch fungus) (Phaeosphaeria nodorum): DUS3 (Q0U9D6; physiological direction right-to-left; by similarity)
- Pyricularia oryzae (strain 70-15 / ATCC MYA-4617 / FGSC 8958) (Rice blast fungus) (Magnaporthe oryzae): DUS3 (A4RLF4; physiological direction right-to-left; by similarity)
- Rattus norvegicus (Rat): Dus3l (Q3KRC5; physiological direction right-to-left; by similarity)
- Saccharomyces cerevisiae (strain YJM789) (Baker's yeast): DUS3 (A7A1S5; physiological direction right-to-left; by similarity)
- Scheffersomyces stipitis (strain ATCC 58785 / CBS 6054 / NBRC 10063 / NRRL Y-11545) (Yeast) (Pichia stipitis): DUS3 (A3LUK5; physiological direction right-to-left; by similarity)
- Schizosaccharomyces pombe (strain 972 / ATCC 24843) (Fission yeast): dus3 (Q9UTH9; physiological direction right-to-left; by similarity)
- Sclerotinia sclerotiorum (strain ATCC 18683 / 1980 / Ss-1) (White mold) (Whetzelinia sclerotiorum): dus3 (A7EKL8; physiological direction right-to-left; by similarity)
- Vanderwaltozyma polyspora (strain ATCC 22028 / DSM 70294 / BCRC 21397 / CBS 2163 / NBRC 10782 / NRRL Y-8283 / UCD 57-17) (Kluyveromyces polysporus): DUS3 (A7TQ73; physiological direction right-to-left; by similarity)
- Xenopus laevis (African clawed frog): dus3l (Q7ZWS1; physiological direction right-to-left; by similarity)
- Xenopus tropicalis (Western clawed frog) (Silurana tropicalis): dus3l (Q28BT8; physiological direction right-to-left; by similarity)
- Yarrowia lipolytica (strain CLIB 122 / E 150) (Yeast) (Candida lipolytica): DUS3 (Q6C4K3; physiological direction right-to-left; by similarity)

Literature: PMID:12003496, PMID:14970222

Enzyme classification: EC 1.3.1.89, tRNA-dihydrouridine(47) synthase [NAD(P)(+)]
Gene Ontology function: GO:0017150 tRNA dihydrouridine synthase activity
Cross-references: MetaCyc RXN-12457
Rhea entry RHEA:53360.
